Melanocyte differentiation
Trends in Regenerative Medicine: Repigmentation in Vitiligo Through Melanocyte Stem Cell Mobilization. Stanca A. Birlea, et al. Med Res Rev. ;37(4):907-935. PMC5466503, Figure 4

Melanocyte differentiation. Transforming growth factor β (TGF-β) signaling pathway.(A) In the absence of UV radiation (left-hand side section), keratinocytes express TGF-β that blocks melanocyte differentiation via SMAD signaling, by repressing PAX3. In the presence of UV, the JNK/AP-1 pathway downregulates TGF-β (middle section). TGF-β is itself repressed in epidermal keratinocytes by p53 that promotes melanocyte differentiation., (B, C) Canonical WNT signaling pathway.(B) In the absence of WNT: Upper side in the melanocyte nucleus-the complex of PAX3-SOX10 can activate the expression of MITF. Lower side in the melanocytes nucleus-the transcriptional repressor complex PAX3-LEF1-groucho-related proteins (GRGs) represses DCT transcription.(C) In the presence of WNT: Upper side in the melanocyte nucleus-β-catenin is activated by WNT and, together with LEF1, upregulates expression of MITF. Lower side in the melanocyte nucleus-activated β-catenin also forms an activator complex on the DCT promoter with MITF and LEF1 and displaces the repressor complex containing PAX3. SOX10 can also synergistically activate DCT with MITF. Experimental evidence used for this figure was generated in human and mouse. Parts B and C of Figure 4 are based on and modified from []. Figure 4 was done by the medical illustrator Debbie Maizels.

Candidate Homo sapiens genes, from OCR of the figure and alias matching: TGFBR2, PAX3, LEF1, SOX10, MITF, SMAD4, SKI, DCT
